3-deoxy-D-manno-octulosonate biosynthesis in Neisseria gonorrhoeae (strain NCCP11945)

Class: Carbohydrate biosynthesis

Sub-pathway: 3-deoxy-D-manno-octulosonate from D-ribulose 5-phosphate
Step 2 of 3: 2-dehydro-3-deoxyphosphooctonate aldolase, gene kdsA (NGK_1296), UniProt B4RMD6, EC 2.5.1.55
  D-arabinose 5-phosphate + phosphoenolpyruvate + H2O = 3-deoxy-alpha-D-manno-2-octulosonate-8-phosphate + phosphate [RHEA:14053]
  Location: Cytoplasm
  Evidence for the pathway: by sequence model
